Ligand: 25-hydroxycholesterol
Type: metabolite

Targets:
- GPR183 [GPR183] (agonist, selective; pEC50 6.9; human; PMID 21796211)
- RAR-related orphan receptor-γ [RORC] (agonist; human; PMID 20203100)